# acetate:CoA ligase (ADP-forming)
KEGG reaction R00229

## Equation
ATP + Acetate + CoA <=> ADP + Acetyl-CoA + Orthophosphate

## Compounds
- ATP (C00002, C10H16N5O13P3)
- ADP (C00008, C10H15N5O10P2)
- Orthophosphate (C00009, H3PO4)
- CoA (C00010, C21H36N7O16P3S)
- Acetyl-CoA (C00024, C23H38N7O17P3S)
- Acetate (C00033, C2H4O2)

## Substrate-product pairs
- ATP / ADP (RC00002)
- CoA / Acetyl-CoA (RC00004)
- Acetyl-CoA / Acetate (RC00012)

## Pathways
- Glycolysis / Gluconeogenesis (map00010)
- Pyruvate metabolism (map00620)
- Metabolic pathways (map01100)
- Microbial metabolism in diverse environments (map01120)

## Enzymes
- acetate---CoA ligase (ADP-forming) (EC 6.2.1.13)

## Orthologs
- acetate---CoA ligase (ADP-forming) subunit alpha (acdA, K01905)
- acetate---CoA ligase (ADP-forming) subunit beta (acdB, K22224)
- acetate---CoA ligase (ADP-forming) (acdAB, K24012)

## Cross-references
- RHEA: 15084
